MNXR119945: reaction in the MetaNetX namespace

Reaction: gliotoxin + NAD(P)H = NAD(P) + dithiolgliotoxin
Not balanced or not checked.
Compounds:
- gliotoxin (MNXM1107496; metacycM:CPD-17052), C13H14N2O4S2, charge 0, SMILES CN1C(=O)[C@@]23CC4=CC=C[C@H](O)[C@H]4N2C(=O)[C@]1(CO)SS3
- NAD(P)H (MNXM162231; metacycM:NADH-P-OR-NOP), C21H26N7O14P2*, charge -2, SMILES [*]O[C@@H]1[C@H](O)[C@@H](COP(=O)([O-])OP(=O)([O-])OC[C@H]2O[C@@H](N3C=CCC(C(N)=O)=C3)[C@H](O)[C@@H]2O)O[C@H]1N1C=NC2=C1N=CN=C2N
- NAD(P) (MNXM137; metacycM:NAD-P-OR-NOP), C21H25N7O14P2*, charge -1, SMILES [*]O[C@@H]1[C@H](O)[C@@H](COP(=O)([O-])OP(=O)([O-])OC[C@H]2O[C@@H]([N+]3=CC=CC(C(N)=O)=C3)[C@H](O)[C@@H]2O)O[C@H]1N1C=NC2=C(N)N=CN=C21
- dithiolgliotoxin (MNXM148226; metacycM:CPD-17453), C13H16N2O4S2, charge 0, SMILES CN1C(=O)[C@]2(S)CC3=CC=C[C@H](O)[C@H]3N2C(=O)[C@]1(S)CO
EC numbers: 1.8.1

The same reaction in each source database:
- MetaCyc RXN-16208: gliotoxin + NAD(P)H + H+ <=> dithiolgliotoxin + NAD(P)+
- ModelSEED rxn44659: H+ + NADH-P-OR-NOP + gliotoxin = NAD-P-OR-NOP + dithiogliotoxin
